3-hydroxybisphenol A
Homo sapiens, Comparative Toxicogenomics Database, MeSH C530259

Interactions in context:
- 3-hydroxybisphenol A inhibits the reaction [Dihydrotestosterone binds to and results in increased activity of AR protein] (PMID 27561732)
- 3-hydroxybisphenol A inhibits the reaction [Estradiol binds to ESR1 protein] (PMID 11465389)
